PCSK9 in neuronal apoptosis
PCSK9 signaling pathways and their potential importance in clinical practice. Michał Wiciński, et al. EPMA J. 2017 Dec;8(4):391-402. PMC5700013, Fig. 2

PCSK9 in neuronal apoptosis. Figure is based on []. In the brain, hypercholesterolemia causes the emergence of reactive forms of oxLDL which stimulate PSCK9 synthesis. Under the influence of PCSK9 an NF-κB is activated through the activation of proapoptotic Bax proteins and caspases 3 and 9. This pathway leads to neuronal apoptosis. BBB brain blood barrier, NF-κB nuclear factor kappa-light-chain-enhancer of activated B cells

Text mining of the figure suggests these Homo sapiens genes: PCSK9, CASP9, CASP3, BCL2, BAX
